Organism: Escherichia coli K-12 MG1655
EC: 3.6.1.40
General function: Involved in guanosine-5'-triphosphate,3'-diphosphate diphosphatase activity
Specific function: Conversion of pppGpp to ppGpp. Guanosine pentaphosphate (pppGpp) is a cytoplasmic signaling molecule which together with ppGpp controls the "stringent response", an adaptive process that allows bacteria to respond to amino acid starvation, resulting in the coordinated regulation of numerous cellular activities

## Metabolites
Guanosine 3',5'-bis(diphosphate); Guanosine 3'-diphosphate 5'-triphosphate; Hydrogen ion; Inorganic phosphate; Phosphate; Water

## References
PMID 9278503, PMID 1379743, PMID 16738553, PMID 1931833, PMID 8394006, PMID 8212131, PMID 16397293

Protein: Guanosine-5'-triphosphate,3'-diphosphate pyrophosphatase (gppA, b3779, UniProt P25552); also called Guanosine pentaphosphate phosphohydrolase, pppGpp-5'-phosphohydrolase